Pathway figure: Biosynthetic pathways for PGE2 (1) and 15‐keto‐PGE2 (2) in mammals and algae
Paper: 15‐Hydroperoxy‐PGE2: Intermediate in Mammalian and Algal Prostaglandin Biosynthesis. Hans Jagusch, et al. Angew Chem Int Ed Engl. 2019 Dec 2;58(49):17641-17645. PMC6899959, F1
Automatic matches of the figure's words to Homo sapiens gene names (unchecked): COX4I1, COX6A1, COX6A2, COX6B1, COX7A1, COX7A2, COX8A, COX10, COX11, COX5A, COX17, COX4I2, COX8C, COX5B, COX7B, COX15, COX6B2, COX7B2

Caption: Biosynthetic pathways for PGE2 (1) and 15‐keto‐PGE2 (2) in mammals and algae. In the canonic pathway (thick red arrows), AA is converted by COX‐1 or COX‐2 into PGG2, which is subsequently reduced by the peroxidase activity of the COX to PGH2 and converted by PGE2 synthase (PGES) into 1. In the novel pathway introduced here (thin red and thick green arrows), PGG2 is metabolized by a PGES‐like activity to the novel intermediate 15‐hydroperoxy‐PGE2 (3), which is reduced either enzymatically or non‐enzymatically to 1. 2 occurs as a metabolic by‐product. The contribution of both pathways to the formation of 1 differs between algae and mammals, probably due to different COX peroxidase activity.
